WNT4: pathway-derived functional interactions
Reactome functional interaction network. Organism: Homo sapiens.

- WNT4 acts on [catalysis] CTNNB1, DVL1, DVL2, DVL3.
- WNT4 inhibits (-) [inhibition, same complex, shared input] FZD1, FZD2.
- WNT4 inhibits (-) [inhibition] WNT1, WNT8A, WNT8B.
- WNT4 is acted on by [activation] TMED5.
- WNT4 is acted on by [catalysis] PORCN.
- WNT4 is functionally linked, without direction, to [same complex, same reaction, shared input] LRP6.
- WNT4 is functionally linked, without direction, to [same complex, shared input] FZD10, FZD3, FZD4, FZD5, FZD6, FZD7, FZD8, FZD9, LRP5, WIF1, WLS.
- WNT4 is functionally linked, without direction, to [same reaction] DKK1, KREMEN2, SFRP1, SFRP2, SOST, WNT3A.
- WNT4 is inhibited by (-) [inhibition] CER1, SFRP4.